Organism: Chloroflexia
Source: RegPrecise 3
Regulator type: Transcription factor
Regulation mode: repressor
Genomes: Chloroflexus aggregans DSM 9485 (6 genes); Roseiflexus sp. RS-1 (4 genes); Roseiflexus castenholzii DSM 13941 (5 genes); Chloroflexus sp. Y-400-fl (5 genes)
Most common sites: ATTACTTACCGGTCGGTAAGAATT, GTTACCGACCGGTCGGTCGGTTTT, ATTCCTGACCGTTCGGTAAAGTGG, ACTCCTTACCGACCGGTAAGGAAA, ATTCCTGACCGTTCGGTAAAGTGA, AATACTTACCGACCGGTCGGTTGG

Regulated gene orthologs, most conserved first:
- acrR (Predicted transcriptional regulator of multidrug efflux transporter, TetR family): 4 of 4 genomes (Cagg_2437, RoseRS_0266, Rcas_0269, Chy400_1090)
- acrA (Probable multidrug efflux system from RND family, membrane fusion protein): 4 of 4 genomes (Cagg_2438, RoseRS_0267, Rcas_0268, Chy400_1089)
- salX (ABC transporter related protein SalX): 4 of 4 genomes (Cagg_2439, RoseRS_0268, Rcas_0267, Chy400_1088)
- salY (Putative cell division protein SalY): 4 of 4 genomes (Cagg_2440, RoseRS_0269, Rcas_0266, Chy400_1087)
- Cagg_0420 (Multidrug transporter, MFS superfamily): 3 of 4 genomes (Cagg_0420, Rcas_2058, Chy400_3788)

Regulog: AcrR - Chloroflexia
Biological process: Multidrug efflux; Multidrug resistance
Regulator family: TetR
